Biogenesis of reactive sulfur species for signaling by hydrogen sulfide oxidation pathways
Biogenesis of reactive sulfur species for signaling by hydrogen sulfide oxidation pathways. Tatiana V Mishanina, et al. Nat Chem Biol. 2015 Jul;11(7):457-464. PMC4818113, F6

(a) The canonical sulfide oxidation pathway found in most tissues resides in the mitochondrion and involves four enzymes. In the first step of the pathway, sulfide quinone oxidoreductase (SQR) oxidizes sulfide to persulfide, which is transferred from the active site of SQR to a small molecule acceptor, such as glutathione (GSH). The glutathione persulfide (GSSH) product can be oxidized by persulfide dioxygenase (PDO) to sulfite or can be used in a sulfurtransferase reaction catalyzed by rhodanese (Rhd) in the presence of sulfite, to form thiosulfate. In the final step, sulfite is oxidized to sulfate by sulfite oxidase (SO). (b) Heme-dependent sulfide oxidation pathway. An alternative pathway for sulfide oxidation involves ferric heme–dependent conversion of H2S to a mixture of thiosulfate and polysulfides. This newly discovered mechanism has been established for human hemoglobin and could be an activity of other heme proteins as well. For clarity, the fate of the H2S sulfur atom is highlighted in red and other reactants and reaction stoichiometries are omitted.

Automatic matches of the figure's words to Homo sapiens gene names (unchecked): NHS, RHD, FES
